MNXR201962: reaction in the MetaNetX namespace

Reaction: dAMP (MNXM432) [side 1] + phosphate (MNXM9) [side 2] = dAMP (MNXM432) [side 2] + phosphate (MNXM9) [side 1]
Mass and charge balanced. Transport between compartments.
Compounds:
- dAMP (MNXM432; chebi:58245), C10H12N5O6P, charge -2, SMILES NC1=NC=NC2=C1N=CN2[C@H]1C[C@H](O)[C@@H](COP(=O)([O-])[O-])O1
- phosphate (MNXM9; chebi:43474), HO4P, charge -2, SMILES [H]OP(=O)([O-])[O-]

The same reaction in each source database:
- Rhea 73687: dAMP(out) + phosphate(in) = dAMP(in) + phosphate(out)
